Regulon: UreR regulon
Species: Pseudomonas entomophila L48
Database: RegPrecise 3
Regulator family: GntR/Others
Regulator locus tag: PSEEN1848
Regulog: UreR - Pseudomonadaceae
Regulator type: Transcription factor
Size: 2 genes in 1 operons
Method: comparative genomics reconstruction; positions are relative to the first gene's start codon

Regulated operons:
Operon dctA-ureR
  Sites: ACTGGTCAGACCGGT at -160 (score 5.7); ACCGGTCAGTCCAAA at -151 (score 4); ACCGGTAAGACCACA at -84 (score 4.8)
  dctA (PSEEN1849): C4-dicarboxylate transport protein
  ureR (PSEEN1848): Transcriptional regulator, GntR family
